Relations of Homo sapiens TRIM24 in Comparative Toxicogenomics Database, through Pathway Commons
Pathway Commons computed the links between genes from records about chemicals. Many just mean that two genes share a chemical or a treatment in the cited papers.

TRIM24 has its expression controlled by INS [PMID 28628672]; NOG [PMID 27188386].
TRIM24 has its state changed by ADIPOQ [PMID 19081562, 32088792]; AKR1C3 [PMID 19010312, 20036328, 32088792]; BMP15 [PMID 22366471, 32088792]; BMP2 [PMID 23313114, 32088792]; CGA [PMID 19501113, 20378682, 22451503, 32088792]; CGB3 [PMID 8263139, 18191855, 19368227, 20130263, 22429990, 22461451 and 2 more]; CGB5 [PMID 8263139, 18191855, 19368227, 20130263, 22429990, 22461451 and 2 more]; CGB8 [PMID 8263139, 18191855, 19368227, 20130263, 22429990, 22461451 and 2 more]; COMT [PMID 15288375, 32088792]; CYP19A1 [PMID 9435150, 16024248, 16030167, 16054388, 16569475, 21259292 and 4 more]; CYP1A1 [PMID 31374317, 32088792]; CYP2C19 [PMID 9714305, 32088792]; ESR1 [PMID 1374684, 1381348, 2466336, 2833705, 7543144, 7624799 and 125 more]; ESRRA [PMID 20351196, 32088792]; FGF8 [PMID 32088792]; FGF9 [PMID 22798350, 32088792]; FSHB [PMID 8263139, 17028438, 18535249, 19081562, 19501113, 22067323 and 12 more]; GDF9 [PMID 22366471, 32088792]; HSD17B1 [PMID 16054388, 18855374, 32088792]; HSD17B12 [PMID 16166196, 17280614, 17641292, 32088792]; HSD17B2 [PMID 16054388, 32088792]; HSD17B4 [PMID 16054388, 32088792]; HSD17B7 [PMID 16054388, 32088792]; IGF1 [PMID 17656051, 19081562, 21239528, 21315524, 22798350, 23152920 and 2 more]; IGF2 [PMID 24055520, 32088792].
TRIM24 has its state changed by LHB [PMID 8263139, 19394185, 23433069, 32088792]; NAMPT [PMID 23315983, 32088792]; PRL [PMID 2943108, 12650681, 32088792]; SULT1E1 [PMID 32088792]; TGFB1 [PMID 18635743, 32088792]; TNF [PMID 16030167, 32088792].
TRIM24 is affected by (-)-epigallocatechin 3-gallate [PMID 22079256]; 17beta-estradiol [PMID 32088792]; 17beta-hydroxy-17-methylestra-4,9,11-trien-3-one [PMID 28751236]; 2,3,7,8-tetrachlorodibenzodioxine [PMID 20106945, 21215274, 21632981, 26238291, 33387578]; 3-isobutyl-1-methyl-7H-xanthine [PMID 28628672]; 4-hydroxynon-2-enal [PMID 12419474]; 8-Br-cAMP [PMID 22079614]; Arsenic [PMID 25304211]; CGP 52608 [PMID 28238834]; FR900359 [PMID 37730182]; Selenium [PMID 19244175]; Vitamin E [PMID 19244175]; aflatoxin B1 [PMID 27153756]; all-trans-retinoic acid [PMID 33167477]; aristolochic acid A [PMID 33212167]; benzo[a]pyrene [PMID 20106945, 21632981, 22316170, 26238291, 30157460]; benzo[a]pyrene diol epoxide I [PMID 19150397]; bisphenol A [PMID 16029874, 21786754, 28751236, 30903817, 33296240, 34947998 and 2 more]; bisphenol F [PMID 28628672]; cadmium atom [PMID 35301059]; caffeine [PMID 35688186]; calcitriol [PMID 16002434]; carbamazepine [PMID 25979313]; chromium(6+) [PMID 30690063]; copper(II) sulfate [PMID 19549813].
TRIM24 is affected by coumarin [PMID 35688186]; dexamethasone [PMID 28628672]; diethylstilbestrol [PMID 32088792]; disodium selenite [PMID 18175754]; dorsomorphin [PMID 27188386]; doxorubicin [PMID 29803840]; entinostat [PMID 26272509, 27188386]; ethyl methanesulfonate [PMID 23649840]; fenofibrate [PMID 25572481]; formaldehyde [PMID 23649840]; indometacin [PMID 28628672]; ivermectin [PMID 32959892]; lead(0) [PMID 28903495]; methyl methanesulfonate [PMID 23649840]; methylmercury chloride [PMID 28001369]; ochratoxin A [PMID 22124623]; paracetamol [PMID 21420995, 32479839, 33387578]; potassium chromate [PMID 22079256, 22714537]; quercetin [PMID 21632981]; silicon dioxide [PMID 25895662]; sodium arsenite [PMID 12760830]; valproic acid [PMID 17292431, 17963808, 23179753, 24935251, 25979313, 26272509 and 1 more].
TRIM24 is in a complex with AR; ESR1; RORA.